Curated chemical-gene interactions, Comparative Toxicogenomics Database
Organism: organism not stated

Interactions in context:
- the compound binds to and results in increased activity of TACR1 protein (PMID 16125318)

Compound: substance P, Sar(9)-Met(O2)(11)- (MeSH C062618)
